GABA-A receptor (Gabra2, Gabrg2)
Organism: Rattus norvegicus
Source: CORUM 5.0

Subunits:
1. Gabra2
2. Gabrg2